Organism: Rattus norvegicus
Source: miRTarBase
Content: experimentally tested microRNA to target interactions; genes are those of the organism named

Repressed targets with strong evidence (2):
- Ngf (nerve growth factor): Luciferase reporter assay, qRT-PCR, Western blot; PMID 25394845
- Th (tyrosine hydroxylase): Reporter assay;qRT-PCR; PMID 20557304

Tested and not found to be a functional target (1):
- Bdnf (brain-derived neurotrophic factor): Western blot;qRT-PCR; PMID 19703567

microRNA: rno-let-7d-5p
